A compound

## Properties
  Formula: C11H11O4R

## Reactions
  Eugenol + Carboxylate + NADP+ <=> this compound + NADPH + H+ (R09930, EC 1.1.1.318)

Name of this compound: Coniferyl ester
KEGG compound C20224

## Comment
  Generic compound in reaction hierarchy

## Cross-references
  PubChem: 163311967
